Reactions and enzymes of one metabolic pathway
- carboxylesterase (EC 3.1.1.1) [Homo sapiens CES1, CES2, CES3, CES5A, OVCA2; Mus musculus Ces1c, Ces1d, Ces1e, Ces1f, Ces1, Ces3a, Ces3b, Ces5a, Ovca2; Escherichia coli K-12 frsA; Arabidopsis thaliana CXE11, CXE12, CXE13, CXE16, CXE17, CXE18, CXE1, CXE20, CXE2, CXE3, CXE4, CXE5; Bacillus subtilis subsp. subtilis str. 168 est, nap, ybfK]; sterol esterase (EC 3.1.1.13) [Homo sapiens CEL, CES1, LDAH, LIPA, LIPN; Mus musculus Cel, Ces1, Ldah, Lipa, Lipn; Saccharomyces cerevisiae S288C TGL1, YEH1, YEH2]; acylglycerol lipase (EC 3.1.1.23) [Homo sapiens ABHD12, ABHD2, ABHD6, ABHD16A, LIPE, MGLL; Mus musculus Abhd12, Abhd2, Abhd6, Abhd16a, Lipe, Mgll; Saccharomyces cerevisiae S288C MGL2, YJU3]; triacylglycerol lipase (EC 3.1.1.3) [Homo sapiens CEL, DDHD2, DAGLB, LIPC, LIPF, LIPG, LIPN, PNLIP, PNLIPRP2, PNLIPRP3, PLB1, PNPLA2; Mus musculus Cel, Ddhd2, Daglb, Lipc, Lipf, Lipg, Lipn, Pnlip, Pnliprp2, Plb1, Pnpla2, Pnpla3; Saccharomyces cerevisiae S288C ATG15, AYR1, LDH1, LIH1, TGL2, TGL3, TGL4, TGL5, YPR147C; Arabidopsis thaliana LIP1, LIP2, SDP1L, SDP1; Bacillus subtilis subsp. subtilis str. 168 estA, estB]; lysophospholipase (EC 3.1.1.5) [Homo sapiens LIPC, ASPG, PLA2G4A, PLA2G4B, PLA2G4C, PLA2G15, PLB1, PNPLA6, PNPLA7, PNPLA8, PLA2G6; Mus musculus Lipc, Aspg, Pla2g4a, Pla2g4b, Pla2g4c, Pla2g15, Plb1, Pnpla6, Pnpla7, Pnpla8, Pla2g6; Saccharomyces cerevisiae S288C NTE1, PLB1, PLB2, PLB3; Escherichia coli K-12 pldB, tesA]; hormone-sensitive lipase (EC 3.1.1.79) [Homo sapiens AADAC, ABHD2, LIPE; Mus musculus Aadac, Abhd2, Lipe]; palmitoyl-CoA hydrolase (EC 3.1.2.2) [Homo sapiens ACOT11, ACOT13, ACOT1, ACOT2, ACOT4, ACOT8, ACOT9, BAAT, ACOT7, MBLAC2, PLA2G6, PPT1; Mus musculus Acot11, Acot13, Acot1, Acot2, Acot3, Acot5, Acot8, Acot9, Baat, Acot7, Mblac2, Pla2g6; Saccharomyces cerevisiae S288C TES1; Escherichia coli K-12 tesA; Arabidopsis thaliana ACH2]; acyl-CoA hydrolase (EC 3.1.2.20) [Saccharomyces cerevisiae S288C ATF1; Escherichia coli K-12 tesB, yigI; Arabidopsis thaliana CNTE1, ACH2]: 1-monooleyl glycerol + H2O = oleic acid + glycerol
   note: natural substrates
   ids: MetaCyc RXN-15089; BRENDA BS115428,BS115495,BS429606
- acylglycerol lipase (EC 3.1.1.23) [Homo sapiens ABHD12, ABHD2, ABHD6, ABHD16A, LIPE, MGLL; Mus musculus Abhd12, Abhd2, Abhd6, Abhd16a, Lipe, Mgll; Saccharomyces cerevisiae S288C MGL2, YJU3]; hormone-sensitive lipase (EC 3.1.1.79) [Homo sapiens AADAC, ABHD2, LIPE; Mus musculus Aadac, Abhd2, Lipe]: 2-monooleoylglycerol + H2O = glycerol + oleate
   note: natural substrates
   ids: MetaCyc RXN-15088; BRENDA BS370778
- diacylglycerol O-acyltransferase (EC 2.3.1.20) [Homo sapiens AWAT2, DGAT1, DGAT2, TMEM68, MOGAT2, MOGAT3; Mus musculus Awat2, Dgat1, Dgat2, Tmem68, Mogat2; Saccharomyces cerevisiae S288C DGA1; Arabidopsis thaliana DGAT1, DGAT2, DGAT3, WSD10, WSD11, WSD1, WSD2, WSD3, WSD4, WSD5, WSD6, WSD7]; 2-acylglycerol O-acyltransferase (EC 2.3.1.22) [Homo sapiens TMEM68, LPGAT1, MOGAT1, MOGAT2, MOGAT3; Mus musculus Tmem68, Lpgat1, Mogat1, Mogat2; Saccharomyces cerevisiae S288C DGA1]: oleoyl-CoA + sn-2-monooleoylglycerol = CoA + 1,2-dioleoyl-sn-glycerol
   note: natural substrates
   ids: MetaCyc RXN-15090; BRENDA BS410012,BS456132
- diacylglycerol kinase (CTP) (EC 2.7.1.174) [Saccharomyces cerevisiae S288C DGK1]: 2-oleoylglycerol + CTP = 1-oleoyl-sn-glycerol 3-phosphate + CDP + H+
   note: natural substrates
   ids: MetaCyc RXN-15091
Gene names in square brackets are Swiss-Prot proteins with that EC number.

Pathway: monoacylglycerol metabolism (yeast) (MetaCyc pathway; reactions matched in BKMS-react)